A KEGG reference pathway (all organisms)

[Reaction sequence 1]
1. Nitrogen => Ammonia. Reaction R05185: 16 ATP + Nitrogen + 8 Reduced ferredoxin + 8 H+ + 16 H2O <=> 16 Orthophosphate + 16 ADP + 8 Oxidized ferredoxin + 2 Ammonia + Hydrogen [EC 1.18.6.1]. Catalysed by nitrogenase delta subunit (anfG, K00531); nitrogenase molybdenum-iron protein alpha chain (nifD, K02586); nitrogenase iron protein NifH (nifH, K02588); nitrogenase molybdenum-iron protein beta chain (nifK, K02591). Alternatively: Reaction R12084: 12 Reduced ferredoxin + 12 H+ + Nitrogen + 40 ATP + 40 H2O <=> 12 Oxidized ferredoxin + 3 Hydrogen + 2 Ammonia + 40 ADP + 40 Orthophosphate [EC 1.18.6.2]. Catalysed by vanadium-dependent nitrogenase alpha chain (vnfD, K22896); vanadium-dependent nitrogenase beta chain (vnfK, K22897); vanadium nitrogenase delta subunit (vnfG, K22898); vanadium nitrogenase iron protein (vnfH, K22899).
2. Ammonia => Hydroxylamine. Reaction R00148: Ammonia + Oxygen + Ubiquinol <=> Hydroxylamine + H2O + Ubiquinone [EC 1.14.99.39]. Catalysed by methane/ammonia monooxygenase subunit B (pmoB-amoB, K10945); methane/ammonia monooxygenase subunit C (pmoC-amoC, K10946); ammonia monooxygenase subunit A (amoA, K28504).
3. Hydroxylamine => Nitrite. Reaction R10164: Hydroxylamine + H2O + 4 Ferricytochrome c <=> Nitrite + 4 Ferrocytochrome c + 5 H+ [EC 1.7.2.6]. Catalysed by hydroxylamine dehydrogenase (hao, K10535).
4. Nitrite => Nitric oxide. Reaction R00783: Nitric oxide + H2O + Ferricytochrome c <=> Nitrite + Ferrocytochrome c + H+ [EC 1.7.2.1]. Catalysed by nitrite reductase (NO-forming) (nirK, K00368); nitrite reductase (NO-forming) / hydroxylamine reductase (nirS, K15864). Alternatively: Reaction R00785: Nitric oxide + H2O + Oxidized azurin <=> Nitrite + Reduced azurin + H+ [EC 1.7.2.1]. Catalysed by nitrite reductase (NO-forming) (nirK, K00368); nitrite reductase (NO-forming) / hydroxylamine reductase (nirS, K15864).
5. Nitric oxide => Nitrous oxide. Reaction R00294: 2 Nitric oxide + 2 Ferrocytochrome c + 2 H+ <=> Nitrous oxide + 2 Ferricytochrome c + H2O [EC 1.7.2.5]. Catalysed by nitric oxide reductase subunit C (norC, K02305); nitric oxide reductase subunit B (norB, K04561).
6. Nitrous oxide => Nitrogen. Reaction R02804: Nitrogen + 2 Ferricytochrome c + H2O <=> Nitrous oxide + 2 Ferrocytochrome c + 2 H+ [EC 1.7.2.4]. Catalysed by nitrous-oxide reductase (nosZ, K00376).
7. From the product of step 4: Nitric oxide + Ammonia => Hydrazine. Reaction R09799: Nitric oxide + Ammonia + 3 Ferrocytochrome c <=> Hydrazine + H2O + 3 Ferricytochrome c [EC 1.7.2.7]. Catalysed by hydrazine synthase subunit (K20932); hydrazine synthase subunit (K20933); hydrazine synthase subunit (K20934).
8. Hydrazine => Nitrogen. Reaction R07174: Hydrazine + 4 Ferricytochrome c <=> Nitrogen + 4 Ferrocytochrome c [EC 1.7.2.8]. Catalysed by hydrazine dehydrogenase (hdh, K20935).

[Reaction sequence 2]
1. Nitrate <=> Nitrite. Reaction R00798: Nitrite + Acceptor + H2O <=> Nitrate + Reduced acceptor [EC 1.7.99.-]. Catalysed by assimilatory nitrate reductase electron transfer subunit (nasB, K00360); nitrate reductase / nitrite oxidoreductase, alpha subunit (narG, narZ, K00370); nitrate reductase / nitrite oxidoreductase, beta subunit (narH, narY, K00371); assimilatory nitrate reductase catalytic subunit (nasC, nasA, K00372); nitrate reductase gamma subunit (narI, narV, K00374); nitrate reductase (cytochrome) (napA, K02567); nitrate reductase (cytochrome), electron transfer subunit (napB, K02568). Genes: E. coli narG, narZ, narH, narY, narI, narV, napA, napB.
* Alternative to step 1: Nitrate => Nitrite. Reaction R03071: 2 Ferrocytochrome + Nitrate <=> 2 Ferricytochrome + Nitrite + H2O [EC 1.9.6.1]. Catalysed by nitrate reductase (cytochrome) (napA, K02567). Genes: E. coli napA.
2. Nitrite => Nitric oxide. Reaction R00783 (nirK, nirS), as in step 4 of reaction sequence 1. Alternatively: Reaction R00785 (nirK, nirS), as in step 4 of reaction sequence 1.
3. Nitric oxide => Nitrous oxide. Reaction R00294 (norC, norB), as in step 5 of reaction sequence 1.
4. Nitrous oxide => Nitrogen. Reaction R02804 (nosZ), as in step 6 of reaction sequence 1.

[Reaction sequence 3]
1. Nitrate => Nitrite. Reaction R00791: Nitrite + H2O + 2 Oxidized ferredoxin <=> Nitrate + 2 Reduced ferredoxin [EC 1.7.7.2]. Catalysed by ferredoxin-nitrate reductase (narB, K00367). Alternatively: Reaction R00794: Nitrite + NAD+ + H2O <=> Nitrate + NADH + H+ [EC 1.7.1.1, 1.7.1.2]. Catalysed by nitrate reductase (NAD(P)H) (NR, K10534). Genes: Arabidopsis NIA2, NIA1. Alternatively: Reaction R00796: Nitrite + NADP+ + H2O <=> Nitrate + NADPH + H+ [EC 1.7.1.2, 1.7.1.3]. Catalysed by nitrate reductase (NAD(P)H) (NR, K10534). Genes: Arabidopsis NIA2, NIA1. Alternatively: Reaction R00798 (nasB, narG, narH, nasC, narI, napA, napB), as in step 1 of reaction sequence 2.
2. Nitrite => Ammonia. Reaction R00790: Ammonia + 2 H2O + 6 Oxidized ferredoxin <=> Nitrite + 6 Reduced ferredoxin + 6 H+ [EC 1.7.7.1]. Catalysed by ferredoxin-nitrite reductase (nirA, K00366). Genes: Arabidopsis NIR1. Alternatively: Reaction R00787: Ammonia + 3 NAD+ + 2 H2O <=> Nitrite + 3 NADH + 3 H+ [EC 1.7.1.15, 1.7.1.4]. Catalysed by nitrite reductase [NAD(P)H] (nasB, K00361); nitrite reductase (NADH) large subunit (nirB, K00362); nitrite reductase (NADH) small subunit (nirD, K00363); nitrite reductase (NAD(P)H) (NIT-6, K17877); nitrite reductase [NAD(P)H] small subunit (nasE, K26138); nitrite reductase [NAD(P)H] large subunit (nasD, nasB, K26139). Genes: E. coli nirB, nirD. Alternatively: Reaction R00789: Ammonia + 3 NADP+ + 2 H2O <=> Nitrite + 3 NADPH + 3 H+ [EC 1.7.1.4]. Catalysed by nitrite reductase [NAD(P)H] (nasB, K00361); nitrite reductase (NAD(P)H) (NIT-6, K17877); nitrite reductase [NAD(P)H] small subunit (nasE, K26138); nitrite reductase [NAD(P)H] large subunit (nasD, nasB, K26139).

[Reaction sequence 4]
1. Nitrate => Nitrite. Reaction R00798 (nasB, narG, narH, nasC, narI, napA, napB), as in step 1 of reaction sequence 2. Alternatively: Reaction R09497: Nitrate + Hydroquinone <=> Nitrite + Quinone + H2O [EC 1.7.5.1]. Catalysed by nitrate reductase / nitrite oxidoreductase, alpha subunit (narG, narZ, K00370); nitrate reductase / nitrite oxidoreductase, beta subunit (narH, narY, K00371); nitrate reductase gamma subunit (narI, narV, K00374). Genes: E. coli narG, narZ, narH, narY, narI, narV. Alternatively: Reaction R03071 (napA), as in the alternative to step 1 of reaction sequence 2.
2. Nitrite => Ammonia. Reaction R00787 (nasB, nirB, nirD, NIT-6, nasE, nasD), as in step 2 of reaction sequence 3. Alternatively: Reaction R05712: Ammonia + 2 H2O + 6 Ferricytochrome c <=> Nitrite + 6 Ferrocytochrome c + 6 H+ [EC 1.7.2.2]. Catalysed by nitrite reductase (cytochrome c-552) (nrfA, K03385); cytochrome c nitrite reductase small subunit (nrfH, K15876). Genes: E. coli nrfA.

[Further reactions]
* Nitrogen => Ammonia. Reaction R05186: 16 ATP + Nitrogen + 4 Reduced flavodoxin + 16 H2O <=> 16 Orthophosphate + 16 ADP + 4 Oxidized flavodoxin + 2 Ammonia + Hydrogen [EC 1.19.6.1]. Enzyme: nitrogenase (flavodoxin).
* Ammonia => Carbamoyl phosphate. Reaction R00149: 2 ATP + Ammonia + CO2 + H2O <=> 2 ADP + Orthophosphate + Carbamoyl phosphate [EC 6.3.4.16]. Catalysed by carbamoyl-phosphate synthase (ammonia) (CPS1, K01948). Genes: human CPS1.
* Carbamoyl phosphate => Carbamate. Reaction R01395: ATP + Carbamate <=> ADP + Carbamoyl phosphate [EC 2.7.2.2, 6.3.5.5]. Catalysed by carbamate kinase (arcC, K00926). Genes: E. coli yahI, ybcF, yqeA.
* Carbamate => CO2 + Ammonia. Reaction R07316: Carbamate <=> Ammonia + CO2 [EC 3.5.1.110, 3.5.1.139, 4.2.1.104]. Enzyme: ureidoacrylate amidohydrolase.
* Ammonia => L-Glutamine. Reaction R00253: ATP + L-Glutamate + Ammonia <=> ADP + Orthophosphate + L-Glutamine [EC 6.3.1.2]. Catalysed by glutamine synthetase (glnA, GLUL, K01915). Genes: human GLUL; budding yeast GLN1; Arabidopsis GLN1;5, GSR2, GLN1.3, GLN1;4, GS2, GSR_1; E. coli glnA.
* L-Glutamine => L-Glutamate. Reaction R00021: 2 L-Glutamate + 2 Oxidized ferredoxin <=> L-Glutamine + 2-Oxoglutarate + 2 Reduced ferredoxin + 2 H+ [EC 1.4.7.1]. Catalysed by glutamate synthase (ferredoxin) (GLU, gltS, K00284). Genes: Arabidopsis GLU2, GLU1.
* L-Glutamate <=> Ammonia. Reaction R00243: L-Glutamate + NAD+ + H2O <=> 2-Oxoglutarate + Ammonia + NADH + H+ [EC 1.4.1.14, 1.4.1.2, 1.4.1.3]. Catalysed by glutamate dehydrogenase (gudB, rocG, K00260); glutamate dehydrogenase (NAD(P)+) (GLUD1_2, gdhA, K00261); glutamate dehydrogenase (GDH2, K15371). Genes: human GLUD1, GLUD2; budding yeast GDH2; Arabidopsis GDH3, GDH2, GDH1.
* L-Glutamate <=> Ammonia. Reaction R00248: L-Glutamate + NADP+ + H2O <=> 2-Oxoglutarate + Ammonia + NADPH + H+ [EC 1.4.1.13, 1.4.1.3, 1.4.1.4]. Catalysed by glutamate dehydrogenase (NAD(P)+) (GLUD1_2, gdhA, K00261); glutamate dehydrogenase (NADP+) (gdhA, K00262); glutamate synthase (NADPH) large chain (gltB, K00265); glutamate synthase (NADPH) small chain (gltD, K00266). Genes: human GLUD1, GLUD2; budding yeast GDH3, GDH1; Arabidopsis GDH3, GDH2, GDH1, AT1G51720; E. coli gdhA, gltB, gltD.
* L-Glutamine => L-Glutamate. Reaction R00093: 2 L-Glutamate + NAD+ <=> L-Glutamine + 2-Oxoglutarate + NADH + H+ [EC 1.4.1.14]. Catalysed by glutamate synthase (NADH) (GLT1, K00264). Genes: budding yeast GLT1; Arabidopsis GLT1.
* L-Glutamine => L-Glutamate. Reaction R00114: 2 L-Glutamate + NADP+ <=> L-Glutamine + 2-Oxoglutarate + NADPH + H+ [EC 1.4.1.13]. Catalysed by glutamate synthase (NADPH) large chain (gltB, K00265); glutamate synthase (NADPH) small chain (gltD, K00266). Genes: E. coli gltB, gltD.
* CO2 => HCO3-. Reaction R10092: HCO3- + H+ <=> CO2 + H2O [EC 4.2.1.1]. Catalysed by carbonic anhydrase (CA, K01672); carbonic anhydrase (cynT, can, K01673); carbonic anhydrase (cah, K01674); carbonic anhydrase (cam, K01743); carbonic anhydrase 2 (CA2, K18245); carbonic anhydrase 4 (CA4, K18246); carbonic anhydrase (csoS3, K28955); carbonic anhydrase (K28956). Genes: human CA5B, CA14, CA13, CA1, CA3, CA5A, CA6, CA7, CA8, CA9, CA12, CA2, CA4; budding yeast NCE103; Arabidopsis BCA3, BCA6, BCA4, CA1, BCA5, CA2, ACA5, ACA7, ACA2, ACA1, ACA4, ACA6, ACA3, ACA8; E. coli can, cynT.
* HCO3- + Cyanate => Carbamate. Reaction R03546: Cyanate + H+ + HCO3- <=> CO2 + Carbamate [EC 4.2.1.104]. Catalysed by cyanate lyase (cynS, K01725). Genes: Arabidopsis CYN; E. coli cynS.
* Hydroxylamine => Ammonia. Reaction R00143: Ammonia + NAD+ + H2O <=> Hydroxylamine + NADH + H+ [EC 1.7.1.10, 1.7.99.1]. Catalysed by hydroxylamine reductase (hcp, K05601); nitrite reductase (NO-forming) / hydroxylamine reductase (nirS, K15864). Genes: E. coli hcp.
* Hydroxylamine => Nitrite. Reaction R10230: Hydroxylamine + Oxygen <=> Nitrite + H2O + H+ [EC 1.7.3.6]. Enzyme: hydroxylamine oxidase (cytochrome).
* Nitric oxide => Nitrous oxide. Reaction R02492: 2 Nitric oxide + NADH + H+ <=> Nitrous oxide + NAD+ + H2O [EC 1.7.1.14]. Catalysed by fungal nitric oxide reductase (CYP55, K15877).
* Nitric oxide => Nitrous oxide. Reaction R09446: 2 Nitric oxide + NADPH + H+ <=> Nitrous oxide + NADP+ + H2O [EC 1.7.1.14]. Catalysed by fungal nitric oxide reductase (CYP55, K15877).
* Nitric oxide => Nitrous oxide. Reaction R09808: Nitric oxide + Azide <=> Nitrous oxide + Nitrogen [EC 1.7.1.14]. Catalysed by fungal nitric oxide reductase (CYP55, K15877).
* Nitric oxide => Nitrous oxide. Reaction R09809: Nitric oxide + Ammonia <=> Nitrous oxide + H2O [EC 1.7.1.14]. Catalysed by fungal nitric oxide reductase (CYP55, K15877).
* Nitric oxide => Oxygen + Nitrogen. Reaction R09996: 2 Nitric oxide <=> Nitrogen + Oxygen. Catalysed by nitric oxide dismutase (nod, K27148).
* 2-Nitropropane => Nitrite. Reaction R00025: Ethylnitronate + Oxygen + Reduced FMN <=> Acetaldehyde + Nitrite + FMN + H2O [EC 1.13.12.16]. Catalysed by nitronate monooxygenase (ncd2, npd, K00459). Genes: budding yeast YJR149W.
* Formamide => Ammonia + Formate. Reaction R00524: Formamide + H2O <=> Formate + Ammonia [EC 3.5.1.49]. Catalysed by formamidase (fmdA, K01455); formamidase (amiF, K28761). Genes: Arabidopsis AT4G37550, AT4G37560.
* Nitrile => Ammonia. Reaction R00540: Nitrile + 2 H2O <=> Carboxylate + Ammonia [EC 3.5.5.1, 3.5.5.2, 3.5.5.5, 3.5.5.7]. Catalysed by nitrilase (K01501). Genes: budding yeast NIT1; Arabidopsis NIT2, NIT1, NIT3.
* Nitroalkane => Nitrite. Reaction R10388: Nitroalkane + H2O + Oxygen <=> Aldehyde + Nitrite + Hydrogen peroxide [EC 1.7.3.1]. Catalysed by nitroalkane oxidase (NAO, K19823).
* Nitroalkane => Nitrite. Reaction R10389: Nitroalkane + H2O + Oxygen <=> Ketone + Nitrite + Hydrogen peroxide [EC 1.7.3.1]. Catalysed by nitroalkane oxidase (NAO, K19823).

[Other orthologs on the map]
* MFS transporter, NNP family, nitrate/nitrite transporter (NRT2, narK, K02575): E. coli narK, narU
* nitrate/nitrite transport system substrate-binding protein (nrtA, nasF, K15576)
* nitrate/nitrite transport system permease protein (nrtB, nasE, K15577)
* nitrate/nitrite transport system ATP-binding protein (nrtC, nasD, K15578) [EC 7.3.2.4]
* nitrate/nitrite transport system ATP-binding protein (nrtD, cynD, K15579)

This pathway is Nitrogen metabolism.
KEGG reference pathway map00910
Class: Metabolism > Energy metabolism

The biological process of the nitrogen cycle is a complex interplay among different microorganisms catalyzing different reactions, where nitrogen is found in various oxidation states ranging from +5 in nitrate to -3 in ammonia. The core nitrogen cycle involves four reduction pathways and two oxidation pathways. Nitrogen fixation is the process of reducing atmospheric molecular nitrogen to ammonia, a biologically useful reduced form incorporated into amino acids and other vital compounds. The ability of fixing atmospheric nitrogen by the nitrogenase enzyme complex is present in restricted prokaryotes (diazotrophs). The other reduction pathways are assimilatory nitrate reduction and dissimilatory nitrate reduction both for conversion to ammonia, and denitrification. Denitrification is a respiration in which nitrate or nitrite is reduced as a terminal electron acceptor under low oxygen or anoxic conditions, producing gaseous nitrogen compounds (N2, NO and N2O) to the atmosphere. The two oxidation pathways are nitrification and anaerobic ammonium oxidation (anammox). Nitrification is the oxidation of ammonia (NH3) with oxygen into nitrite followed by the oxidation of nitrite into nitrate. The first step is performed by ammonia-oxidizing microorganisms (e.g., Nitrosomonas and Nitrosococcus) and the second step by nitrite-oxidizing microorganisms (e.g., Nitrobacter). Anammox is a biochemical process of oxidizing ammonium (NH4+) into dinitrogen gas (N2) using nitrite as an electron acceptor. It occurs in the anammoxosome, a membrane bound compartment inside the cytoplasm, of anammox bacteria (e.g., Planctomycetes).

[Modules]
* Nitrification, ammonia => nitrite (M00528)
* Denitrification, nitrate => nitrogen (M00529)
* Assimilatory nitrate reduction, nitrate => ammonia (M00531)
* Dissimilatory nitrate reduction, nitrate => ammonia (M00530)
* Nitrogen fixation, nitrogen => ammonia (M00175)
* Complete nitrification, comammox, ammonia => nitrite => nitrate (M00804)
* Anammox, nitrite + ammonia => nitrogen (M00973)
* Nitrogen cycle (M01069)

[Related pathways]
* Arginine biosynthesis (map00220)
* Alanine, aspartate and glutamate metabolism (map00250)
* Cyanoamino acid metabolism (map00460)
* Glyoxylate and dicarboxylate metabolism (map00630)
* Methane metabolism (map00680)
* Other carbon fixation pathways (map00720)

[Cross-references]
* GO: 0006807

[References]
* Scott JD and Ludwig RA. Azorhizobium caulinodans electron-transferring flavoprotein N electrochemically couples pyruvate dehydrogenase complex activity to N2 fixation. Microbiology 150:117-26 (2004) doi:10.1099/mic.0.26603-0
* Kneip C et al. Nitrogen fixation in eukaryotes--new models for symbiosis. BMC Evol Biol 7:55 (2007) doi:10.1186/1471-2148-7-55
* Whittaker M et al. Electron transfer during the oxidation of ammonia by the chemolithotrophic bacterium Nitrosomonas europaea. Biochim Biophys Acta 1459:346-55 (2000) doi:10.1016/S0005-2728(00)00171-7
* Cabello P et al. Nitrate reduction and the nitrogen cycle in archaea. Microbiology 150:3527-46 (2004) doi:10.1099/mic.0.27303-0
* Stolz JF and Basu P. Evolution of nitrate reductase: molecular and structural variations on a common function.
* Morozkina EV and Zvyagilskaya RA. Nitrate reductases: structure, functions, and effect of stress factors. Biochemistry (Mosc) 72:1151-60 (2007) doi:10.1134/S0006297907100124
* Jetten MS et al. Biochemistry and molecular biology of anammox bacteria. Crit Rev Biochem Mol Biol 44:65-84 (2009) doi:10.1080/10409230902722783
* Luesken FA et al. Effect of oxygen on the anaerobic methanotroph 'Candidatus Methylomirabilis oxyfera': kinetic and transcriptional analysis. Environ Microbiol 14:1024-34 (2012) doi:10.1111/j.1462-2920.2011.02682.x
* Daims H et al. Complete nitrification by Nitrospira bacteria. Nature 528:504-9 (2015) doi:10.1038/nature16461
* van Kessel MA et al. Complete nitrification by a single microorganism. Nature 528:555-9 (2015) doi:10.1038/nature16459
* PubMed ids linked to this entry: 11004450, 11921398, 14702404, 15528644, 17408485, 18021072, 19247843, 22221911, 26610024, 26610025
